# The Metal Ion (Mn2+-iron) Transporter (Nramp) Family (TC 2.A.55)

Transporter Classification Database family. Class 2: Electrochemical Potential-driven Transporters; subclass 2.A: Porters (uniporters, symporters, antiporters). Superfamily: APC Superfamily. 40 transport systems.

2.A.55.1.1  High-affinity Me2+ (Fe2+, Mn2+, Zn2+, Cu2+, Cd2+, Ni2+, Co2+) uptake transporter, Smf1p or ESP1p of 575 aas and 11 TMSs. Important for oxidative stress protection. Its activity is regulated by the Tre1 protein alone, and it's degradation is dependent on the Bsd2, Rsp5, Tre1 and Tre2 proteins (Stimpson et al. 2006).
Example: Smf1p of Saccharomyces cerevisiae [Eukaryotes, bacteria, archaea]
Substrates: cadmium(2+), cobalt(2+), copper(2+), iron(2+), manganese(2+), nickel(2+), zinc(2+)
Protein: SMF1 (P38925) - Manganese transporter SMF1 - Saccharomyces cerevisiae (strain ATCC 204508 / S288c) (Baker's yeast) - 11 TMS - Cell membrane / Multi-pass membrane protein
PMIDs: 1447206, 8643535, 8896268, 9169874, 10930410, 11027260, 15665377, 16847258
Pfam: PF01566

2.A.55.1.2  Low-affinity Me2+ (Mn2+, Cu2+) uptake transporter, Smf2p. Essential for manganese uptake.
Example: Smf2p of Saccharomyces cerevisiae [Eukaryotes, bacteria, archaea]
Substrates: copper(2+), manganese(2+)
Protein: SMF2 (P38778) - Manganese transporter SMF2 - Saccharomyces cerevisiae (strain ATCC 204508 / S288c) (Baker's yeast) - 10 TMS - Vacuole membrane / Multi-pass membrane protein
PMIDs: 1447206, 8091229, 10930410, 11027260
Pfam: PF01566

2.A.55.1.3  Intracellular (Golgi?) heavy metal transporter, Smf3p Yeast Smf3p of Saccharomyces cerevisiae (NP_013134)
Substrates: metal cation
Protein: SMF3 (Q12078) - Iron transporter SMF3 - Saccharomyces cerevisiae (strain ATCC 204508 / S288c) (Baker's yeast) - 11 TMS - Vacuole membrane / Multi-pass membrane protein
PMIDs: 9169871, 10930410, 11027260, 14562095, 18407956
Pfam: PF01566

2.A.55.1.4  Manganese transporter, Pdt1, of 584 aas and 11 TMSs. It also transports cadmium (Cd2+ and iron (Fe2+) (Ahmad et al. 2022).
Example: Pdt1 of Schizosaccharomyces pombe [Yeast]
Substrates: cadmium(2+), iron(2+), manganese(2+)
Protein: pdt1 (Q10177) - Manganese transporter pdt1 - Schizosaccharomyces pombe (strain 972 / ATCC 24843) (Fission yeast) - 11 TMS - Endoplasmic reticulum membrane / Multi-pass membrane protein
PMIDs: 11859360, 14723709, 16823372, 18257517
Pfam: PF01566

2.A.55.1.5  Plasma membrane NRAMP divalent cation (Fe2+ and Cd2+ demonstrated) uptake system of 571 aas and 11 TMSs. Cd2+ down regluates expression (Wei et al. 2015).
Example: NRAMP of Exophiala pisciphila
Substrates: cadmium(2+), iron(2+)
Protein: H2ETP6 - Natural resistance-associated macrophage protein - Exophiala pisciphila - 11 TMS

2.A.55.1.6  NRAMP Mn2+ uptake porter, DmtA, of 575 aas and 11 TMSs. DmtA is physiologically important for the transport of Mn2+ ions in A. niger, and manipulation of its expression modulates citric acid overflow and export (Fejes et al. 2020).
Example: DmtA of Aspergillus niger
Substrates: manganese(2+)
Protein: RDH20175.1 - natural resistance-associated macrophage protein - Aspergillus niger ATCC 13496 - 11 TMS

2.A.55.2.1  Divalent heavy metal (Fe2+, Zn2+, Mn2+, Cu2+, Cd2+, Co2+, Ni2+ and Pb2+) ion:H+ symporter, Nramp2 or divalent metal transporter, DMT1 = SLC11A2 (Garrick et al. 2003). A 12 TMS topology with intracellular N- and C-termini is established. Two-fold structural symmetry in the arrangement of membrane helices for TMSs 1-5 and TMSs 6-10 (conserved Slc11 hydrophobic core) is suggested (Czachorowski et al., 2009). A conserved motif in a central flexible region of TMS1 (DPGN) binds the metal ion (Wang et al. 2011). It is upregulated by iron deficiency and downregulated by iron loading (Nam et al. 2013). NRAMP2 also serves as the Sindbis alpha virus receptor (Rose et al. 2011). DMT1 interacts with the iron chaparone protein, PCBP2 (Q15366), in an iron-dependent fashion, and may be essential for iron uptake (Lane and Richardson 2014). Mutations cause a syndrome of congenital microcytic hypochromic anemia, poorly responsive to oral iron treatment, with liver iron overload associated paradoxically with normal to moderately elevated serum ferritin levels (Beaumont et al. 2006). Nigral iron accumulation and activation of NMDA receptors contribute to the neurodegeneration of dopamine neurons in Parkinson's disease, and activation of NMDA receptors participates in iron metabolism in the hippocampus (Xu et al. 2018). NMDA receptor inhibitors MK-801 and AP5 protect nigrostriatal projection systems and reduce nigral iron levels. NMDA treatment increased the expression of DMT1 and decreased the expression of the iron exporter ferroportin 1 (Fpn1) (TC# 2.A.100.1.4) (Xu et al. 2018). DMT1 cannot be a direct donor of catalytic copper because it does not have the cytosol domain present in Ctr1, which is required for copper transfer to the Cu-chaperons that assist the formation of cuproenzymes (Ilyechova et al. 2019). Slc11a2 activity is essential for intestinal non-heme iron absorption after birth, and is also required for normal hemoglobin production during the development of erythroid precursors (Gunshin et al. 2005). May also take artemisinin (Girardi et al. 2020). Optimal conditions for Western blotting for this and other proteins requires that the sample not be boiled (Tsuji 2020). DMT1 polymorphisms affect blood lead levels of occupationally exposed individuals (Mani et al. 2021). Obese mice show defects in DMT1 function and thus iron deficiency (Zhang et al. 2024). Praeruptorin A inhibits DMT1 and ferroptosis to attenuate doxorubicin-induced cardiomyopathy (Li et al. 2025).
Example: DMT1 (SLC11A2) of Homo sapiens [Animals]
Substrates: cadmium(2+), lead(2+), copper(2+), iron(2+), manganese(2+), nickel(2+), zinc(2+)
Protein: SLC11A2 (P49281) - Natural resistance-associated macrophage protein 2 - Homo sapiens (Human) - 11 TMS - Membrane / Multi-pass membrane protein
Structures: 5F0L, 5F0M, 5F0P
OMIM: 206100, 600523
PMIDs: 9464519, 9790986, 9642100, 12209011, 14702039, 15489334, 7613023, 17109629, 17293870, 15459009, 16160008, 16439678, 16959974, 18776082, 19706893
Pfam: PF01566

2.A.55.2.2  Me2+ (Fe2+, Cd2+, Co2+):H+ symporter, DCT1 (Nramp2) (Splice variant isoforms serve different functions). The stoichiometry between metal ion and proton in the symport process catalyzed by DCT1 varies under different conditions due to mechanistic proton slip. A single reciprocal mutation, I144F, in TMS2 of DCT1 abolished the metal ion transport activity, increased the slip currents, and generated sodium slip currents (Nevo, 2007). A double mutation, adding F227I in TMS4 to I144F restored the uptake activity of DCT1 and reduced the slip currents. Thus, these regions are important in coupling metal ion and proton symport (Nevo, 2007). NRAMP2 also serves as the Sindbis alpha virus receptor (Rose et al. 2011). Three isoforms are expressed differentially in different cell types and are developmentally regulated (Ding et al. 2013).
Example: DCT1 of Rattus norvegicus [Animals]
Substrates: cadmium(2+), cobalt(2+), iron(2+), hydron
Protein: Slc11a2 (O54902) - Natural resistance-associated macrophage protein 2 - Rattus norvegicus (Rat) - 12 TMS - Membrane / Multi-pass membrane protein
PMIDs: 9242408, 9448300
Pfam: PF01566

2.A.55.2.3  Macrophage and intestinal divalent cation (Mn2+ > Fe2+):H+ antiporter (catalyzes divalent cation efflux and regulates cation homeostasis), NRAMP1, scavenger receptor-BI (SR-BI) or Slc11a2. (Techau et al., 2007). The C-terminal cytoplasmic PDZ-interacting domain and the C-terminal transmembrane domains are both necessary for HDL signaling. Direct binding of cholesterol to the C-terminal transmembrane domain has been demonstrated (Assanasen et al. 2005). Thus, HDL signaling requires cholesterol binding and efflux as well as the C-terminal domains of SR-BI; thus, SR-BI serves as a cholesterol sensor on the plasma membrane. The G212V mutation leads to microcytic anemia and liver iron overload (Bardou-Jacquet et al., 2011). Multiple targeting motifs direct NRAMP1 into lysosomes (Cheng and Wang, 2012). The structure and topology has been studied revealing a symmetric but inversely oriented arrangement (Li et al., 2012). Structural modeling and molecular dynamics simulations of the caprine and bovine orthologs led to mechanistic predictions (Triantaphyllopoulos et al. 2019). Leishmania infection triggers hepcidin-mediated proteasomal degradation of Nramp1 to increase phagolysosomal iron availability (Banerjee and Datta 2020). It may also transport, or play a role in transport, of α- and β-carotene as well as cyptoxanthine, lutein, lycopene (Reboul 2013).
Example: SLC11A1 of Homo sapiens [Animals]
Substrates: iron(2+), manganese(2+), hydron, lycopene, alpha-carotene, lutein, beta-carotene
Protein: SLC11A1 (P49279) - Natural resistance-associated macrophage protein 1 - Homo sapiens (Human) - 12 TMS - Membrane / Multi-pass membrane protein
OMIM: 600266, 607948, 610446
PMIDs: 7964458, 8537108, 10967134, 7980580, 8529098, 17924679, 7717395, 16103355, 16395392
Pfam: PF01566

2.A.55.2.4  The major root plasma membrane high affinity Me2+(Fe2+, Co2+. Mn2+, Cd2+) uptake transporter, NRAMP-1 (also called NRAMP1 and NRAMP-6) is stimulated by Mn2+ deficiency) (Cailliatte et al., 2010). In silico analyses of plant NRAMPs have been performed using NRAMP1 as the query sequence (Vatansever et al. 2016). Cd2+ stress induces Ca2+ signals in Arabidopsis roots. The calcium-dependent protein kinases, CPK21 and CPK23, interact with the Cd transporter, NRAMP6/NRAMP1, through a variety of protein interactions. CPK21/23 phosphorylate NRAMP6 primarily at Ser489 and Thr505 to inhibit the Cd2+ transport activity of NRAMP6, thereby improving the Cd tolerance of plants (Zhang et al. 2022). Two calcineurin B-like proteins, CBL1/9, and their interacting kinase CIPK23, positively regulate the tolerance of Mn toxicity in Arabidopsis. The cbl1 cbl9 double mutant and cipk23 mutants exhibited high-Mn-sensitive phenotypes, which manifested as decreased primary root length, biomass, and chlorophyll concentration, as well as higher accumulation of Mn. In addition, CIPK23 interacted with and phosphorylated the Mn transporter NRAMP1 primarily at Ser20/22, and thereby induced clathrin-mediated endocytosis of NRAMP1 to reduce its distribution in the plasma membrane and enhance plant tolerance to Mn toxicity. Hence, the CBL1/9-CIPK23-NRAMP1 module regulates the tolerance to high-Mn toxicity and provides insight into a mechanism of tolerance of plants to Mn toxicity (Zhang et al. 2023).
Example: NRAMP-1 of Arabidopsis thaliana (Q9SAH8) [Plants]
Substrates: cobalt(2+), iron(2+), manganese(2+)
Protein: NRAMP1 (Q9SAH8) - Metal transporter Nramp1 - Arabidopsis thaliana (Mouse-ear cress) - 12 TMS - Membrane / Multi-pass membrane protein
PMIDs: 10769179, 11130712
Pfam: PF01566

2.A.55.2.5  Nramp aluminum transporter 1, Nrat1; specific for trivalent Al ion in rice (Xia et al., 2010; Xia et al. 2011). There are 7 isoforms of NRAMPs in rice, and they transport a variety of metals, Zn2+, Mn2+, Fe2+, Cd2+, etc. (Mani and Sankaranarayanan 2018).
Example: Nrat1 of Oryza sativa (Q6ZG85) [Plants]
Substrates: cadmium(2+), iron(2+), manganese(2+), zinc(2+)
Protein: NRAT1 (Q6ZG85) - Metal transporter NRAT1 - Oryza sativa subsp. japonica (Rice) - 12 TMS
PMIDs: 15685292, 16381971
Pfam: PF01566

2.A.55.2.6  Mn2+ transporter, MntH (Hohle and O'Brian, 2009)
Example: MntH of Bradyrhizobium japonicum (Q89K67) [Bacteria]
Substrates: manganese(2+)
Protein: mntH (Q89K67) - Divalent metal cation transporter MntH - Bradyrhizobium diazoefficiens (strain JCM 10833 / BCRC 13528 / IAM 13628 / NBRC 14792 / USDA 110) - 11 TMS - Cell inner membrane / Multi-pass membrane protein
PMIDs: 12597275
Pfam: PF01566

2.A.55.2.7  Iron transporter, NRAMP isoform III (Lin et al., 2011).
Example: NRAMP isoform III of Perkinsus marinus (D5FGJ2) [Protozoa (Alveolata)]
Substrates: iron(2+)
Protein: D5FGJ2 - Natural resistance-associated macrophage protein isotype III - Perkinsus marinus - 12 TMS
Pfam: PF01566

2.A.55.2.8  Ethylene-insensitive protein 2 (AtEIN2) (EIN-2) (Cytokinin-resistant protein AtCKR1)PlantsEIN2 of Arabidopsis thaliana
Protein: EIN2 (Q9S814) - Ethylene-insensitive protein 2 - Arabidopsis thaliana (Mouse-ear cress) - 12 TMS - Membrane / Multi-pass membrane protein
PMIDs: 10381874, 9330910, 11130714, 7770519, 9351240, 12953109, 15010611, 14973160, 15272873
Pfam: PF01566

2.A.55.2.9  NRAMP1 (SLC11a1) of 533 aas and 11 TMSs. Regulates iron homeostasis and bacterial infection; present in phagosomes and macropinosomes (Peracino et al. 2013). Transports metal cations out of the phagolysosome, thereby depleting iron. Nramp1 overexpression protects cells from L. pneumophila infection (Peracino et al. 2006). Nramp1 and NrampB (Nramp2) are in membranes of macropinosomes and in phagosomes or the contractile vacuole network, respectively (Peracino et al. 2022).
Example: NRAMP1 of Dictyostelium discoideum [Slime molds]
Substrates: iron(2+)
Protein: nramp1 (Q869V1) - Metal transporter nramp1 homolog - Dictyostelium discoideum (Social amoeba) - 11 TMS - Membrane / Multi-pass membrane protein

2.A.55.2.10  NRAMP2 (NRAMPB; SLC11a2) of 552 aas and 10 TMSs. Inovoled in iron hoemeostasis and infectivity together with NRAMP1 (TC#2.A.55.2.9). Present in the contractile vacuole which regulates osmolarity and possible stores iron (Peracino et al. 2013). Nramp1 and NrampB (Nramp2) are in membranes of macropinosomes and in phagosomes or the contractile vacuole network, respectively (Peracino et al. 2022).
Example: NRAMP2 of Dictyostelium discoideum [Slime molds]
Substrates: iron(2+)
Protein: nramp2 (Q553K4) - Natural resistance-associated macrophage protein 2 homolog - Dictyostelium discoideum (Social amoeba) - 10 TMS - Cell membrane / Multi-pass membrane protein

2.A.55.2.11  NRAMP2 of 596 aas and 12 TMSs. NRAMP2 also serves as the Sindbis alpha virus receptor (Rose et al. 2011).
Example: NRAMP2 of Drosophila melanogaster [Insects]
Substrates: metal cation
Protein: Mvl (P49283) - Protein Malvolio - Drosophila melanogaster (Fruit fly) - 12 TMS - Membrane / Multi-pass membrane protein

2.A.55.2.12  VO2+ (vanidate) NRAMP uptake system in vacuoles of vanadocytes (587 aas; Ueki et al. 2011).
Example: Vanidate transporter of Ascidia sydneiensis samea (Vanadium-rich ascidian) [Ascidians]
Substrates: vanadium oxoanion
Protein: E5RY21 - Natural resistance-associated macrophage protein - Ascidia sydneiensis samea (Vanadium-rich ascidian) - 12 TMS

2.A.55.2.13  Enterocyte iron uptake system, NRAMP or DMT1 of 558 aas and 13 TMSs. Inhibited by lead and cadmium ions competitively (Kwong et al. 2010). The close (85% identity) homologue from Scophthalmus maximus (Turbot) (Psetta maxima) has been characterized (Chen et al. 2007).
Example: DMT1 of Oncorhynchus mykiss (Rainbow trout) (Salmo gairdneri) [Animals]
Substrates: iron(2+)
Protein: Q9W666 - Natural resistance associated macrophage protein-beta - Oncorhynchus mykiss (Rainbow trout) - 13 TMS

2.A.55.2.14  NRAMP3 iron/cadmium transporter of 512 aas (Wei et al. 2009). TaNRAMP3 is essential for manganese transport in Triticum aestivum (Wang et al. 2023).
Example: NRAMP3 of Noccaea caerulescens [Plants]
Substrates: cadmium(2+), iron(2+), manganese(2+)
Protein: A6YPU3 - Metal transporter NRAMP3 - Noccaea caerulescens (Alpine penny-cress) - 12 TMS

2.A.55.2.15  Divalent cation and aluminum transporter, Smf3. Mediates aluminum-induced dopamine neuron degeneration (VanDuyn et al. 2013).
Example: Smf3 of Caenorhabditis elegans [Animals]
Substrates: metal cation
Protein: smf-3 (Q95XG8) - NRAMP-like transporter smf-3 - Caenorhabditis elegans - 12 TMS

2.A.55.2.16  Fe2+/Mn2+ transporter, Smf1 of 562 aas and 12 TMSs (Au et al. 2009).
Example: Smf1 of Caenorhabditis elegans [Animals]
Substrates: iron(2+), manganese(2+)
Protein: smf-1 (Q21434) - NRAMP-like transporter smf-1 - Caenorhabditis elegans - 12 TMS - Membrane / Multi-pass membrane protein

2.A.55.2.17  DMT1, SLC11A2 or NRAMP2, isoform 1, of 564 aas and 12 TMSs. It is an electrogenic Mn2+ transporter that is expressed at high levels in the brush-border membranes of enterocytes (Bai et al. 2008).
Example: DMT1 of Gallus gallus (chicken)
Substrates: manganese(2+)
Protein: SLC11A2 (B3F8C5) - NRAMP2 isoform 1 - Gallus gallus (Chicken) - 12 TMS

2.A.55.2.18  NRAMP4 of 512 aas and 12 TMSs, a vacuolar metal transporter involved in intracellular metal homeostasis. It can transport iron (Fe), manganese (Mn) and cadmium (Cd), and regulates metal accumulation under Fe starvation. It acts redundantly with NRAMP3 (which is 85% identical to it) to mobilize vacuolar Fe and provide sufficient Fe during seed germination (Lanquar et al. 2005). In association with NRAMP3, it is required for optimal growth and photosynthesis under Mn deficiency. It exports Mn from vacuoles in leaf mesophyll cells, making Mn available for functional photosystem II in chloroplasts (Lanquar et al. 2010). Its ortholog in Thlaspi japonicum has been characterized (Mizuno et al. 2005). Expression of particular transmembrane transporters (e.g., members of the ZIP (ZNT1) and NRAMP (NRAMP4) families) leads to metal tolerance and accumulation in plants (Fasani et al. 2021).
Example: NRAMP4 of Arabidopsis thaliana
Protein: NRAMP4 (Q9FN18) - Metal transporter Nramp4 - Arabidopsis thaliana (Mouse-ear cress) - 12 TMS - Vacuole membrane / Multi-pass membrane protein

2.A.55.2.19  NRAMP5 of 538 aas and 12 TMSs. Transports Cd2+. Mutations lead to low Cd2+ accumulation in plants and seeds (Cao et al. 2019).
Example: NRAMP5 of Oryza sativa subsp. japonica (Rice)
Substrates: cadmium(2+), divalent metal cation
Protein: NRAMP5 (Q8H4H5) - Metal transporter Nramp5 - Oryza sativa subsp. japonica (Rice) - 12 TMS - Membrane / Multi-pass membrane protein

2.A.55.2.20  NRAMP1 or DMT1 of 513 aas and 11 or 12 putative TMSs. It shows higher similarity to prokaryotic than eukaryotic homologues. The N-terminus displays exclusively prokaryotic characteristics. Functional complementation experiments revealed that DMT1 has a broad specificity, transporting several divalent metals (manganese, iron, cadmium and copper), but not zinc (Rosakis and Köster 2005).
Example: NARMP1 of Chlamydomonas reinhardtii (Chlamydomonas smithii)
Substrates: cadmium(2+), manganese(2+), iron cation, copper cation, divalent metal cation
Protein: Q8LKG7 - Manganese transport protein - Chlamydomonas reinhardtii - 11 TMS

2.A.55.2.21  NRAMP of 555 aas and 12 TMSs (Chen et al. 2004). This protein is 93% identical to 2.A.55.2.23.
Example: NRAMP of the red sea bream (Pagrus major)
Substrates: divalent metal cation
Protein: AAR83912 - AAR83912.1 natural resistance-associated macrophage protein - Pagrus major - 12 TMS

2.A.55.2.22  Ethylene-insensitive protein 2-like isoform X2 of 1302 aas with 12 N-terminal TMSs and a long hydrophilic C-terminal domain. There are 11 nramp genes in the tea genome (Li et al. 2021), and some are expressed in roots, while others are expressed in the leaves and stems. This protein is 52% identical to TC# 2.A.55.2.8 throughout its length, and is therefore probably orthologous to this Arabidopsis protein.
Example: NRAMP metal ion transporter of Camellia sinensis (tea)
Protein: XP_028098296.1 - ethylene-insensitive protein 2-like isoform X2 - Camellia sinensis - 12 TMS

2.A.55.2.23  Natural resistance-associated macrophage protein, MsNRAMP of 554 aas and 12 TMSs. Chesapeake Bay striped bass (Morone saxatilis) is experiencing an epizootic of mycobacteriosis that threatens the health of this species. Burge et al. 2004 characterized an Nramp gene in this species and show that induction follows Mycobacterium exposure. MsNramp contains all the signal features of the Nramp family, including a topology of 12 transmembrane domains (TM), the transport protein-specific binding-protein-dependent transport system inner membrane component signature, three N-linked glycosylation sites between TMSs 7 and 8, sites of casein kinase and protein kinase C phosphorylation in the amino and carboxy termini, and a tyrosine kinase phosphorylation site between TMSs 6 and 7. MsNramp was present in all tissues assayed. Within 1 day of injection of Mycobacterium marinum, MsNramp expression was highly induced (17-fold higher) in peritoneal exudate (PE) cells (Burge et al. 2004).
Example: MsNRAMP of Morone saxatilis
Substrates: iron(2+), manganese(2+), zinc(2+), hydron
Protein: Q9DET9 - Natural resistance-associated macrophage protein - Morone saxatilis (Striped bass) - 12 TMS

2.A.55.2.24  Slc11a-a or Slc11α of 581 aas and 12 TMSs (Sibthorpe et al. 2004).
Example: Slc11a-a of Takifugu rubripes (pufferfish)
Substrates: monoatomic dication
Protein: LOC445955 (Q8AUT2) - Solute carrier family 11 protein - Takifugu rubripes (Japanese pufferfish) - 11 TMS

2.A.55.2.25  NRAMP2 Fe2+, Mn2+, H+ cation transporter of 684 aas and 11 TMSs
Example: NRAMP porter of Plasmodium falciparum
Substrates: iron(2+), manganese(2+), hydron
Protein: FVRT1 (Q8I3M7) - Divalent metal transporter 1 - Plasmodium falciparum (isolate 3D7) - 11 TMS

2.A.55.3.1  Me2+ (Mn2+, Fe2+, Cd2+, Co2+, Zn2+, Ni2+):H+ symporter, MntH (Mn2+ · MntR and Fe2+ · Fur repressible). Specific resides in TMS1 and 6 line the pore and play a role in pH regulation (Courville et al., 2004; Haemig et al. 2010). Important for virulence in Salmonella (Karlinsey et al., 2010).
Example: MntH (YfeP) of E. coli (P0A769) [Bacteria]
Substrates: cadmium(2+), cobalt(2+), iron(2+), manganese(2+), nickel(2+), zinc(2+)
Protein: mntH (P0A769) - Divalent metal cation transporter MntH - Escherichia coli (strain K12) - 11 TMS - Cell inner membrane / Multi-pass membrane protein
PMIDs: 10844693, 9205837, 9278503, 16738553, 10712688, 14607838, 15630547, 15919996
Pfam: PF01566

2.A.55.3.2  YcsG (YcsH) of 404 aas and 11 TMSs. In addition to MntH, it is a Mn2+ uptake porter that is transcriptionally regulated by MntR and AhrC. Glucose controls manganese homeostasis through transcription factors regulating both MntH and YcsG (Ogura et al. 2023).
Example: YcsG of Bacillus subtilis (P42964) [Bacteria]
Protein: mntG (P42964) - Manganese importer MntG - Bacillus subtilis (strain 168) - 11 TMS - Cell membrane / Multi-pass membrane protein
PMIDs: 8574415, 9384377, 19383706, 8969502
Pfam: PF01566

2.A.55.3.3  Manganese transport protein MntH (YdaR) of 425 aas and 11 TMSs. It is a H+-stimulated, divalent metal cation uptake system involved in manganese uptake. It can probably also transport cadmium, cobalt, copper and zinc, but not iron. It may be the predominant transporter of manganese during logarithmic phase growth. Its transcription is regulated by MntR and AhrC (Que and Helmann 2000; Ogura et al. 2023).
Example: MntH of Bacillus subtilis [Bacilli]
Substrates: cadmium(2+), cobalt(2+), copper(2+), manganese(2+), zinc(2+)
Protein: mntH (P96593) - Divalent metal cation transporter MntH - Bacillus subtilis (strain 168) - 11 TMS - Cell membrane / Multi-pass membrane protein
PMIDs: 9384377, 10760146
Pfam: PF01566

2.A.55.3.4  Actinobacteria
Substrates: metal cation
Protein: Q93JK1 - Putative metal ion transport protein - Streptomyces coelicolor (strain ATCC BAA-471 / A3(2) / M145) - 11 TMS

2.A.55.3.5  Uncharacterized permease of 406 aas
Example: UP of Pseudomonas stutzeri [Proteobacteria]
Protein: I4CVM2 - Branched chain amino acids transporter - Pseudomonas stutzeri CCUG 29243 - 11 TMS

2.A.55.3.6  NRAMP homologue; putative manganese porter of 544 aas and 13 TMSs.
Example: Mn2+ porter of Bradyrhizobium sp. [Proteobacteria]
Substrates: manganese(2+)
Protein: A5EC75 - Putative manganese transport protein - Bradyrhizobium sp. (strain BTAi1 / ATCC BAA-1182) - 13 TMS

2.A.55.3.7  H+-stimulated, divalent metal cation uptake system, MntH of 436 aas and 11 TMSs. The x-ray structure has been determined, revealing the probable ion translocation pathway (Bozzi et al. 2016). Metal ion and proton may enter the transporter via the same external pathway to the ir binding sites, but they follow separate routes to the cytoplasm, which could facilitate the co-transport of two cationic species (Bozzi et al. 2019). The results illustrate the flexibility of the LeuT fold to support a broad range of substrate transport and conformational change mechanisms. Transmembrane helix 6b links proton- and metal-release pathways and drives conformational changes (Bozzi et al. 2019).
Example: MntH of Deinococcus radiodurans
Substrates: metal cation, hydron
Protein: mntH (Q9RTP8) - Divalent metal cation transporter MntH - Deinococcus radiodurans (strain ATCC 13939 / DSM 20539 / JCM 16871 / CCUG 27074 / LMG 4051 / NBRC 15346 / NCIMB 9279 / VKM B-1422 / R1) - 11 TMS - Cell membrane / Multi-pass membrane protein
Structures: 5KTE, 6BU5, 6C3I, 6D91, 6D9W

2.A.55.3.8  Uncharacterized protein of 465 aas and 11 TMSs (Hug et al. 2016).
Example: UP of Candidatus Peribacter riflensis
Protein: ALM14371 - ALM14371.1 hypothetical protein PeribacterD2_0587 - Candidatus Peribacter riflensis - 11 TMS

2.A.55.3.9  NRAMP homologue of 483 aas and 11 TMSs in a 6 + 5 TMS arrangement.
Example: NRAMP homologue of Saccharopolyspora erythraea
Protein: T2RPD9 - Uncharacterized protein - Saccharopolyspora erythraea D - 11 TMS